GPR21
Organism: Homo sapiens
Identifier: Q99679
Protein name: Probable G protein-coupled receptor 21

Regulation collected from pathway and interaction resources:
1. Small molecules without a cited paper, each acts on GPR21: 49846579 [CancerDrugsDB]

Intercellular roles and location: cell surface, extracellular, plasma membrane, plasma membrane transmembrane, receptor, transmembrane